MNXR136202: isoheptadecanoyl-glycerol-3-phosphate O-acyltransferase

Reaction: fa11coa + sn-glycerol 3-phosphate = CoA + 1-isoheptadecanoyl-sn-glycerol 3-phosphate
Not balanced or not checked.
Compounds:
- fa11coa (MNXM5741; seedM:cpd11432)
- sn-glycerol 3-phosphate (MNXM66; chebi:57597), C3H7O6P, charge -2, SMILES O=P([O-])([O-])OC[C@H](O)CO
- CoA (MNXM727276; chebi:57287), C21H32N7O16P3S, charge -4, SMILES CC(C)(COP(=O)([O-])OP(=O)([O-])OC[C@H]1O[C@@H](N2C=NC3=C2N=CN=C3N)[C@H](O)[C@@H]1OP(=O)([O-])[O-])[C@@H](O)C(=O)NCCC(=O)NCCS
- 1-isoheptadecanoyl-sn-glycerol 3-phosphate (MNXM9620; seedM:cpd15671)
EC numbers: 2.3.1.15 (glycerol-3-phosphate 1-O-acyltransferase)

The same reaction in each source database:
- ModelSEED rxn10205 (isoheptadecanoyl-glycerol-3-phosphate O-acyltransferase): Glycerol-3-phosphate + fa11coa = CoA + 1-isoheptadecanoyl-sn-glycerol 3-phosphate
